Organisms with evidence: Arabidopsis thaliana, Pisum sativum, Spinacia oleracea
Source: PlantCyc 17.0

Steps (part 2 of 2):
11. a tetrahydrofolate + L-glutamate + ATP => a tetrahydrofolate + ADP + phosphate (EC 6.3.2.17)
   enzyme: folylpolyglutamate synthetase [Arabidopsis thaliana], encoded by AT3G10160; located in mitochondrial lumen; evidence: PMID 11752472. Note: The Arabidopsis genome was searched for sequences similar to dihydrofolate synthetase/folylpolyglutamate synthetase (DHFS/FPGS) signatures and four cDNA's were retrieved. The molecular functions of the cDNA's were tested by functional complementing mutant yeasts defect in either DHFS or FPGS activity. Protein extracts from the complemented yeast were used to confirm the specific function of the enzyme in vitro. Three cDNA's encoded for folylpolyglutamate synthetase activity (FPGS) but did not exhibit any dihydrofolate synthetase activity (DHFS). Interestingly, in contrast to any other FPGS analyzed in other organisms, Arabidopsis has a set of FPGS's, which not only have different subcellular locations but are encoded by three different genes. One of them, named AtDFC (At3g10160), encoded for the FPGS located in the matrix of mitochondria catalyzing the addition of glutamyl residues to the different tetrafolate derivatives. The fact that each compartment of the cell possesses its own, probably transcriptional regulated FPGS supports the view that the unconjugated form of tetrahydrofolate (THF) may represent the transport form of THF which has to be distributed between mitochondria (origin of THF), cytosol and chloroplasts. The FPGS in generating the polyglutamylated isoforms prevent the transport of those different derivatives and process their cell-compartment-dependent biosynthesis.
   enzyme: folylpolyglutamate synthetase [Arabidopsis thaliana], encoded by AT3G55630; located in cytosol; evidence: PMID 11752472. Note: The Arabidopsis genome was searched for sequences similar to dihydrofolate synthetase/folylpolyglutamate synthetase (DHFS/FPGS) signatures and four cDNA's were retrieved. The molecular functions of the cDNA's were tested by functional complementing mutant yeasts defect in either DHFS or FPGS activity. Protein extracts from the complemented yeast were used to confirm the specific function of the enzyme in vitro. Three cDNA's encoded for folylpolyglutamate synthetase activity (FPGS) but did not exhibit any dihydrofolate synthetase activity (DHFS). Interestingly, in contrast to any other FPGS analyzed in other organisms, Arabidopsis has a set of FPGS's, which not only have different subcellular locations but are encoded by three different genes. One of them, named AtDFD (At3g55630), encoded for the FPGS located in the cytosol catalyzing the addition of glutamyl residues to the different tetrafolate derivatives. The fact that each compartment of the cell possesses its own, probably transcriptional regulated FPGS supports the view that the unconjugated form of tetrahydrofolate (THF) may represent the transport form of THF which has to be distributed between mitochondria (origin of THF), cytosol and chloroplasts. The FPGS in generating the polyglutamylated isoforms prevent the transport of those different derivatives and process their cell-compartment-dependent biosynthesis.
   enzyme: folylpolyglutamate synthetase [Arabidopsis thaliana], encoded by AT5G05980; located in chloroplast stroma; evidence: PMID 11752472. Note: The Arabidopsis genome was searched for sequences similar to dihydrofolate synthetase/folylpolyglutamate synthetase (DHFS/FPGS) signatures and four cDNA's were retrieved. The molecular functions of the cDNA's were tested by functional complementing mutant yeasts defect in either DHFS or FPGS activity. Protein extracts from the complemented yeast were used to confirm the specific function of the enzyme in vitro. Three cDNA's encoded for folylpolyglutamate synthetase activity (FPGS) but did not exhibit any dihydrofolate synthetase activity (DHFS). Interestingly, in contrast to any other FPGS analyzed in other organisms, Arabidopsis has a set of FPGS's, which not only have different subcellular locations but are encoded by three different genes. One of them, named AtDFB (At5g05980), encoded for the FPGS located in the stroma of chloroplasts catalyzing the addition of glutamyl residues to the different tetrafolate derivatives. The fact that each compartment of the cell possesses its own, probably transcriptional regulated FPGS supports the view that the unconjugated form of tetrahydrofolate (THF) may represent the transport form of THF which has to be distributed between mitochondria (origin of THF), cytosol and chloroplasts. The FPGS in generating the polyglutamylated isoforms prevent the transport of those different derivatives and process their cell-compartment-dependent biosynthesis.
12. 5,6,7,8-tetrahydrofolate + L-glutamate + ATP => 2 H+ + THF-L-glutamate + ADP + phosphate (EC 6.3.2.17)
   enzyme: tetrahydrofolate folylpolyglutamate synthetase [Arabidopsis thaliana], encoded by AT3G10160; located in mitochondrial lumen; evidence: PMID 11752472. Note: The Arabidopsis genome was searched for sequences similar to dihydrofolate synthetase/folylpolyglutamate synthetase (DHFS/FPGS) signatures and four cDNA's were retrieved. The molecular functions of the cDNA's were tested by functional complementing mutant yeasts defect in either DHFS or FPGS activity. Protein extracts from the complemented yeast were used to confirm the specific function of the enzyme in vitro. Three cDNA's encoded for folylpolyglutamate synthetase activity (FPGS) but did not exhibit any dihydrofolate synthetase activity (DHFS). Interestingly, in contrast to any other FPGS analyzed in other organisms, Arabidopsis has a set of FPGS's, which not only have different subcellular locations but are encoded by three different genes. One of them, named AtDFC (At3g10160), encoded for the FPGS located in the matrix of mitochondria catalyzing the addition of glutamyl residues to the different tetrafolate derivatives. The fact that each compartment of the cell possesses its own, probably transcriptional regulated FPGS supports the view that the unconjugated form of tetrahydrofolate (THF) may represent the transport form of THF which has to be distributed between mitochondria (origin of THF), cytosol and chloroplasts. The FPGS in generating the polyglutamylated isoforms prevent the transport of those different derivatives and process their cell-compartment-dependent biosynthesis.
   enzyme: tetrahydrofolate folylpolyglutamate synthase [Arabidopsis thaliana], encoded by AT3G55630; located in cytosol; evidence: PMID 11752472. Note: The Arabidopsis genome was searched for sequences similar to dihydrofolate synthetase/folylpolyglutamate synthetase (DHFS/FPGS) signatures and four cDNA's were retrieved. The molecular functions of the cDNA's were tested by functional complementing mutant yeasts defect in either DHFS or FPGS activity. Protein extracts from the complemented yeast were used to confirm the specific function of the enzyme in vitro. Three cDNA's encoded for folylpolyglutamate synthetase activity (FPGS) but did not exhibit any dihydrofolate synthetase activity (DHFS). Interestingly, in contrast to any other FPGS analyzed in other organisms, Arabidopsis has a set of FPGS's, which not only have different subcellular locations but are encoded by three different genes. One of them, named AtDFD (At3g55630), encoded for the FPGS located in the cytosol catalyzing the addition of glutamyl residues to the different tetrafolate derivatives. The fact that each compartment of the cell possesses its own, probably transcriptional regulated FPGS supports the view that the unconjugated form of tetrahydrofolate (THF) may represent the transport form of THF which has to be distributed between mitochondria (origin of THF), cytosol and chloroplasts. The FPGS in generating the polyglutamylated isoforms prevent the transport of those different derivatives and process their cell-compartment-dependent biosynthesis.
   enzyme: tetrahydrofolate folylpolyglutamate synthase [Arabidopsis thaliana], encoded by AT5G05980; located in chloroplast stroma; evidence: PMID 11752472. Note: The Arabidopsis genome was searched for sequences similar to dihydrofolate synthetase/folylpolyglutamate synthetase (DHFS/FPGS) signatures and four cDNA's were retrieved. The molecular functions of the cDNA's were tested by functional complementing mutant yeasts defect in either DHFS or FPGS activity. Protein extracts from the complemented yeast were used to confirm the specific function of the enzyme in vitro. Three cDNA's encoded for folylpolyglutamate synthetase activity (FPGS) but did not exhibit any dihydrofolate synthetase activity (DHFS). Interestingly, in contrast to any other FPGS analyzed in other organisms, Arabidopsis has a set of FPGS's, which not only have different subcellular locations but are encoded by three different genes. One of them, named AtDFB (At5g05980), encoded for the FPGS located in the stroma of chloroplasts catalyzing the addition of glutamyl residues to the different tetrafolate derivatives. The fact that each compartment of the cell possesses its own, probably transcriptional regulated FPGS supports the view that the unconjugated form of tetrahydrofolate (THF) may represent the transport form of THF which has to be distributed between mitochondria (origin of THF), cytosol and chloroplasts. The FPGS in generating the polyglutamylated isoforms prevent the transport of those different derivatives and process their cell-compartment-dependent biosynthesis.
   follows step 10
13. UDP-α-D-glucose + 4-aminobenzoate => p-aminobenzoate-β-D-glucopyranosyl ester + UDP
   enzyme: UDPG:p-aminobenzoate glucosyltransferase [Pisum sativum], gene not recorded
   follows step 7
14. a 5,10-methenyltetrahydrofolate + H2O <=> an N10-formyltetrahydrofolate + H+ (EC 3.5.4.9)
   enzyme: methenyltetrahydrofolate cyclohydrolase [Pisum sativum], gene not recorded
   enzyme: methenyltetrahydrofolate cyclohydrolase [Pisum sativum], gene not recorded; inhibited by 7,8-dihydrofolate monoglutamate (competitive)
15. an N10-formyltetrahydrofolate + ADP + phosphate <=> a tetrahydrofolate + ATP + formate (EC 6.3.4.3)
   enzyme: formate-tetrahydrofolate ligase [Arabidopsis thaliana], encoded by AT1G50480; evidence: PMID 1644815, 12668769. Note: The spinach 10-formyl-THF synthetase sequence was used to screen the Arabidopsis dbEST to select an N-terminal sequence homolog to the spinach sequence. Finally a cDNA was isolated containing an amino acid sequence conserved in other 10-formyl-THF synthetases. Unlike in other eukaryotes, where a trifunctional enzyme (C1-THF-synthase) converts 10-formyl-THF to 5,10-methylene-THF, plants have been shown to possess a monofunctional 10-formyl-THF synthetase. Furthermore, it has been demonstrated that the C1-THF synthase/SHMT pathway (which includes the 10-formyl-THF synthetase) in Arabidopsis can compensate for deficiency of serine when the primary glycine decarboxylase complex/serine hydroxymethyltransferase (GDC/SHMT) pathway is disturbed. The 10-formyl-THF synthetase isolated from pea exhibited a strong preference for polyglutamylated substrates. The affinity increased significantly from mono (Km = 40 uM) to pentaglutamylated THF (Km = 3 uM).
   enzyme: 10-formyltetrahydrofolate synthetase [Arabidopsis thaliana], encoded by AT1G50480; evidence: PMID 1644815, 12668769. Note: The spinach 10-formyl-THF synthetase sequence was used to screen the Arabidopsis dbEST to select an N-terminal sequence homolog to the spinach sequence. Finally a cDNA was isolated containing an amino acid sequence conserved in other 10-formyl-THF synthetases. Unlike in other eukaryotes, where a trifunctional enzyme (C1-THF-synthase) converts 10-formyl-THF to 5,10-methylene-THF, plants have been shown to possess a monofunctional 10-formyl-THF synthetase. Furthermore, it has been demonstrated that the C1-THF synthase/SHMT pathway (which includes the 10-formyl-THF synthetase) in Arabidopsis can compensate for deficiency of serine when the primary glycine decarboxylase complex/serine hydroxymethyltransferase (GDC/SHMT) pathway is disturbed. The 10-formyl-THF synthetase isolated from pea exhibited a strong preference for polyglutamylated substrates. The affinity increased significantly from mono (Km = 40 uM) to pentaglutamylated THF (Km = 3 uM).
   enzyme: 10-formyltetrahydrofolate synthetase [Spinacia oleracea], encoded by G-6724; evidence: PMID 1917961, 1644815. Note: The spinach 10-formyl-THF synthetase was isolated to apparent homogeneity from Spinacia oleracea leaves. Antibodies raised against the purified enzyme confirmed that the 10-formyl-THF synthetase in spinach is monofunctional, which is different from the trifunctional enzyme found in other eukaryotes. Applying those antibodies against the co-eluting enzymes (synthetase, dehydrogenase and cyclohydrolase) resulted in the exclusive immuno-inactivation and immuno-precipitation of the 10-formyl-THF synthetase, whereas the other two enzyme activities were not affected at all. For maximum enzyme activity both mono and divalent cations were required and the optimal pH was determined between 7.5 and 8.5. The cDNA encoding the spinach leaf 10-formyltetrahydrofolate synthetase was isolated using the 10-formyl-THF synthetase specific antibodies and compared to other THF synthetases of prokaryotic and eukaryotic origin. The monofunctional spinach synthetase was longer than the two other monofunctional prokaryotic proteins and it was proposed that the additional amino acids might be involved in the effective binding of higher polyglutamylated THF derivatives in vivo.

Genes (15): AT1G68760, AT3G11750, AY422466, HPPK/DHPS2, G-6819, ADCS, ADCL, DFA, G-15526, DHFR-TS, AT3G10160, AT3G55630, AT5G05980, AT1G50480, G-6724

Pathway name: tetrahydrofolate biosynthesis II (part 2 of 2)
